Caption: Differences in signal reconstruction of a selected portion of the insulin signaling pathway of KEGG (hsa04910). Panel A. The original signal cascade. Panel B. graphite signal reconstruction through chemical compound propagation. Numbers represent EntrezGene IDs. Panel C. KEGGgraph signal reconstruction.
Paper: graphite - a Bioconductor package to convert pathway topology to gene network. Gabriele Sales, et al. BMC Bioinformatics. 2012;13:20-20. PMC3296647, F3
Pathway figure: Differences in signal reconstruction of a selected portion of the insulin signaling pathway of KEGG (hsa04910)
